Organism: Mus musculus
Source: miRTarBase
Content: experimentally tested microRNA to target interactions; genes are those of the organism named

Repressed targets with strong evidence (9):
- Cdkn1b (cyclin dependent kinase inhibitor 1B): Western blot, Northern blot (site UGCCUCUAAAAGCGUUGGAUGUAGCA, AUAGUUUUACCUUAUGUAGCA); PMID 19107213
- Pten (phosphatase and tensin homolog): Luciferase reporter assay, Western blotting, qRT-PCR; Luciferase reporter assay, Western blotting, qRT-PCR (site AGUUAAAAAAAGGUUGUGUAGGU); PMID 32586406
- Hif1a (hypoxia inducible factor 1, alpha subunit): Luciferase reporter assay, Western blotting, qRT-PCR, In situ hybridization; PMID 32873879
- Znrd2 (zinc ribbon domain containing 2): qRT-PCR, Western blot; PMID 25394488
- Psmd9 (proteasome (prosome, macropain) 26S subunit, non-ATPase, 9): ELISA, Luciferase reporter assay, qRT-PCR, Western blot; PMID 21355095
- Ddit4 (DNA-damage-inducible transcript 4): Luciferase reporter assay, Microarray, qRT-PCR, Western blot (site ACACGCCCCUCAGUACAGUACUGUAGC, UCCAGCUGGAUGUGUGCAUAUGA); Luciferase reporter assay, Western blotting, qRT-PCR (site TACGATGTATGTGTAGGTCGGTCTTCGG//TACGTCTATGTGTAGGTCGGTCTTCGG); PMID 20018759, 35046889
- Arnt (aryl hydrocarbon receptor nuclear translocator): Immunoblot, Luciferase reporter assay, qRT-PCR, Western blot; PMID 22821679
- Kit (Kit proto-oncogene receptor tyrosine kinase): Luciferase reporter assay, Microarray, qRT-PCR (site TTAGTTTGGATTCTTATGTAGCA); Luciferase reporter assay, qRT-PCR, Western blot; PMID 16330772, 22909339
- Bnip3 (BCL2/adenovirus E1B interacting protein 3): Luciferase reporter assay, Microarray, qRT-PCR, Western blot; PMID 20018759

Weak evidence from HITS-CLIP, PMID 21258322 (18):
Ubac1, Azi2, Tacc1, Ube2n, Rragd, Gata5, Dennd5b, Rs1, Six4, Ftsj1, Gabpb2, Xpo7, Zfp994, 2310030G06Rik, Spib, Tox4, Kcnk6, Arvcf

Weak evidence from HITS-CLIP, PMID 23142080 (1):
- Fgl2 (fibrinogen-like protein 2)

Weak evidence from HITS-CLIP, PMID 25083871 (1):
- Ehd4 (EH-domain containing 4)

microRNA: mmu-miR-221-3p
